MNXR206690: reaction in the MetaNetX namespace

Reaction: acetyl-CoA (MNXM1104266) + 6(R)-hydroxy-tetradeca-4E,8Z-dienoate (MNXM1560377) = 3-oxo-8(R)-hydroxy-hexadeca-6E,10Z-dienoate (MNXM1560374) + CoA (MNXM727276)
Mass and charge balanced.
Compounds:
- acetyl-CoA (MNXM1104266; chebi:57288), C23H34N7O17P3S, charge -4, SMILES CC(=O)SCCNC(=O)CCNC(=O)[C@H](O)C(C)(C)COP(=O)([O-])OP(=O)([O-])OC[C@H]1O[C@@H](N2C=NC3=C2N=CN=C3N)[C@H](O)[C@@H]1OP(=O)([O-])[O-]
- 6(R)-hydroxy-tetradeca-4E,8Z-dienoate (MNXM1560377; vmhM:CE5313), C14H23O3, charge -1, SMILES CCCCC/C=C\CC(O)/C=C/CCC(=O)[O-]
- 3-oxo-8(R)-hydroxy-hexadeca-6E,10Z-dienoate (MNXM1560374; vmhM:CE5309), C16H25O4, charge -1, SMILES CCCCC/C=C\CC(O)/C=C/CCC(=O)CC(=O)[O-]
- CoA (MNXM727276; chebi:57287), C21H32N7O16P3S, charge -4, SMILES CC(C)(COP(=O)([O-])OP(=O)([O-])OC[C@H]1O[C@@H](N2C=NC3=C2N=CN=C3N)[C@H](O)[C@@H]1OP(=O)([O-])[O-])[C@@H](O)C(=O)NCCC(=O)NCCS

The same reaction in each source database:
- VMH RE3384M: Coenzyme A + 3-oxo-8(R)-hydroxy-hexadeca-6E,10Z-dienoate => Acetyl-CoA + 6(R)-hydroxy-tetradeca-4E,8Z-dienoate
